hypothetical protein (PA1489)

Organism: Pseudomonas aeruginosa PAO1
Location: Cytoplasmic
General function: oxidation-reduction process
Specific function: oxidoreductase activity